Ortholog: type VI secretion system protein ImpE
KEGG ortholog K11898
Symbol: impE

## Functional classification
  KEGG Orthology (KO) > Brite Hierarchies > Protein families: signaling and cellular processes > Secretion system
  Secretion system > Type VI secretion system > Imp/Vas secretion system related proteins

## Genes in model organisms
  Pseudomonas aeruginosa PAO1: PA0086

## Cross-references
  COG: COG4455

## References
  Filloux A et al. The bacterial type VI secretion machine: yet another player for protein transport across membranes. Microbiology 154:1570-83 (2008) doi:10.1099/mic.0.2008/016840-0
  Coulthurst SJ. The Type VI secretion system - a widespread and versatile cell targeting system. Res Microbiol 164:640-54 (2013) doi:10.1016/j.resmic.2013.03.017
